Gastrin-CREB signalling pathway via PKC and MAPK

Organism: Homo sapiens
Source: Reactome R-HSA-881907

Gastrin is a hormone whose main function is to stimulate secretion of hydrochloric acid by the gastric mucosa, which results in gastrin formation inhibition. This hormone also acts as a mitogenic factor for gastrointestinal epithelial cells. Gastrin has two biologically active peptide forms, G34 and G17.Gastrin gene expression is upregulated in both a number of pre-malignant conditions and in established cancer through a variety of mechanisms. Depending on the tissue where it is expressed and the level of expression, differential processing of the polypeptide product leads to the production of different biologically active peptides. In turn, acting through the classical gastrin cholecystokinin B receptor CCK-BR, its isoforms and alternative receptors, these peptides trigger signalling pathways which influence the expression of downstream genes that affect cell survival, angiogenesis and invasion (Wank 1995, de Weerth et al. 1999, Grabowska & Watson 2007)
Evidence (PubMed): 10413847, 17698287, 7491953

Parent pathway: G alpha (q) signalling events
Sub-pathways:
- EGFR Transactivation by Gastrin

Steps, following the curated links (steps without a link are placed after those that make their inputs):

Reaction 1: ERK1/2/5 activate RSK1/2/3
Equation: Ribosomal protein S6 kinase + 6 ATP => 6 ADP + Phospho-Ribosomal protein S6 kinase
Takes place in: nucleoplasm
Enzyme or catalyst: p-ERK1/2/5 dimers, protein serine/threonine kinase activity (EC 2.7.11.-)
The p90 ribosomal S6 kinases (RSK1-4) comprise a family of serine/threonine kinases that lie at the terminus of the ERK pathway. RSK family members are unusual among serine/threonine kinases in that they contain two distinct kinase domains, both of which are catalytically functional . The C-terminal kinase domain is believed to be involved in autophosphorylation, a critical step in RSK activation, whereas the N-terminal kinase domain, which is homologous to members of the AGC superfamily of kinases, is responsible for the phosphorylation of all known exogenous substrates of RSK.
RSKs can be activated by the ERKs (ERK1, 2, 5) in the cytoplasm as well as in the nucleus, they both have cytoplasmic and nuclear substrates, and they are able to move from nucleus to cytoplasm. Efficient RSK activation by ERKs requires its interaction through a docking site located near the RSK C terminus. The mechanism of RSK activation has been studied mainly with regard to ERK1 and ERK2. RSK activation leads to the phosphorylation of four essential residues Ser239, Ser381, Ser398, and Thr590, and two additional sites, Thr377 and Ser749 (the amino acid numbering refers to RSK1). ERK is thought to play at least two roles in RSK1 activation. First, activated ERK phosphorylates RSK1 on Thr590, and possibly on Thr377 and Ser381, and second, ERK brings RSK1 into close proximity to membrane-associated kinases that may phosphorylate RSK1 on Ser381 and Ser398.
Moreover, RSKs and ERK1/2 form a complex that transiently dissociates upon growth factor signalling. Complex dissociation requires phosphorylation of RSK1 serine 749, a growth factor regulated phosphorylation site located near the ERK docking site. Serine 749 is phosphorylated by the N-terminal kinase domain of RSK1 itself. ERK1/2 docking to RSK2 and RSK3 is also regulated in a similar way. The length of RSK activation following growth factor stimulation depends on the duration of the RSK/ERK complex, which, in turn, differs among the different RSK isoforms. RSK1 and RSK2 readily dissociate from ERK1/2 following growth factor stimulation stimulation, but RSK3 remains associated with active ERK1/2 longer, and also remains active longer than RSK1 and RSK2.
Where:
  Ribosomal protein S6 kinase = any of RPS6KA1, RPS6KA2, RPS6KA3
  Phospho-Ribosomal protein S6 kinase = any of p-4S,T359,T573-RPS6KA1, p-4S,T356,T570-RPS6KA2, p-4S,T231,T365-RPS6KA3
  p-4S,T359,T573-RPS6KA1: with O-phospho-L-serine at 221, O-phospho-L-serine at 363, O-phospho-L-serine at 380, O-phospho-L-serine at 732, O-phospho-L-threonine at 359, O-phospho-L-threonine at 573
  p-4S,T356,T570-RPS6KA2: with O-phospho-L-serine at 218, O-phospho-L-serine at 360, O-phospho-L-serine at 377, O-phospho-L-serine at 730, O-phospho-L-threonine at 356, O-phospho-L-threonine at 570
  p-4S,T231,T365-RPS6KA3: with O-phospho-L-serine at 227, O-phospho-L-serine at 369, O-phospho-L-serine at 386, O-phospho-L-serine at 715, O-phospho-L-threonine at 231, O-phospho-L-threonine at 365
  p-ERK1/2/5 dimers = any of p-Y185,Y187 MAPK1 dimer, phospho-ERK-1 dimer, p-T1218, Y220 MAPK7 dimer
  p-Y185,Y187 MAPK1 dimer = complex of 2 p-T185,Y187-MAPK1
  p-T185,Y187-MAPK1: with O-phospho-L-threonine at 185, O4'-phospho-L-tyrosine at 187
  phospho-ERK-1 dimer = complex of 2 p-T202,Y204-MAPK3
  p-T202,Y204-MAPK3: with O-phospho-L-threonine at 202, O4'-phospho-L-tyrosine at 204
  p-T1218, Y220 MAPK7 dimer = complex of 2 p-T218,Y221-MAPK7
  p-T218,Y221-MAPK7: with O-phospho-L-threonine at 219, O4'-phospho-L-tyrosine at 221
Evidence (PubMed): 16626623, 12832467
Follows, from another pathway: p-T,Y MAPK dimers translocate to nucleus (in Frs2-mediated activation); ERK5 translocates to the nucleus (in Signalling to ERK5); Phosphorylated MAPKs translocate into the nucleus (in RAF/MAP kinase cascade)
Next: step 2
Leads on, in another pathway, to: RPS6KA1/2/3 phosphorylates CEBPB on S321 (in Senescence-Associated Secretory Phenotype (SASP))

Reaction 2: RSK1/2/3 phosphorylates CREB at Serine 119
Equation: ATP + CREB1 => ADP + p-S133-CREB1
Takes place in: nucleoplasm
Enzyme or catalyst: Phospho-Ribosomal protein S6 kinase, protein serine/threonine kinase activity (EC 2.7.11.-)
CREB is phosphorylated at S133 by RSK1/2/3.
Where:
  p-S133-CREB1: with O-phospho-L-serine at 133
Evidence (PubMed): 9770464
Leads on, in another pathway, to: p-S133 CREB and p-S103 SRF bind the EGR1 promoter (in NGF-stimulated transcription)

Reaction 3: Gastrin binds to CCK-B receptor
Equation: GAST(76-92) [extracellular region] + CCKBR [plasma membrane] => Gastrin:CCKBR [plasma membrane]
Gastrin receptors (gastric cholecystokinin B receptor, CCK-BR) mediate acid secretion from parietal cells, release of histamine from enterochromaffin-like (ECL) cells and contraction of smooth muscle (Ito et al. 1993).The hormone gastrin is the central regulator of gastric acid secretion and in addition, plays a prominent role in regulation of growth and differentiation of gastric and colonic mucosa.
Where:
  Gastrin:CCKBR = complex of GAST(76-92), CCKBR
Evidence (PubMed): 8349705
Leads on, in another pathway, to: Liganded Gq-activating GPCRs bind inactive heterotrimeric Gq (in G alpha (q) signalling events)

Genes (sub-pathways included) (18): CCKBR, CREB1, EGFR, GAST, GRB2, HBEGF, HRAS, KRAS, MAPK1, MAPK3, MAPK7, MMP3, NRAS, PRKCA, RPS6KA1, RPS6KA2, RPS6KA3, SOS1